Drug: Benproperine phosphate (JAN)
KEGG drug D01427
Also called: Flaveric (TN)

Properties:
  Formula: C21H27NO. H3PO4
  Exact mass: 407.1862
  Mol weight: 407.44

Efficacy:
  Antitussive

Classification:
  Anatomical Therapeutic Chemical (ATC) classification > R RESPIRATORY SYSTEM > R05 COUGH AND COLD PREPARATIONS > R05D COUGH SUPPRESSANTS, EXCL. COMBINATIONS WITH EXPECTORANTS > R05DB Other cough suppressants > R05DB02 Benproperine

Comment:
  ATC code: R05DB02
  Chemical structure group: DG01081

Cross-references:
  CAS: 19428-14-9
  PubChem: 7848490
  ChEBI: 31261
  LigandBox: D01427
  J-GLOBAL: J369.135G
